Regulon: ZraR regulon
Organism: Desulfovibrio vulgaris str. Miyazaki F
Source: RegPrecise 3
Regulator type: Transcription factor
Regulation mode: activator
Size: 3 genes in 2 operons
Method: comparative genomics reconstruction; positions are relative to the first gene's start codon
Biological process: Zinc homeostasis
Effector: Zinc ion, (Zn2+)
Regulator family: Fis
Regulator locus tag: DvMF_2149
Regulog: ZraR - Desulfovibrionales

Regulated operons:
Operon zraS-zraR
  Sites: TGTATAAAAACTATACG at -110 (score 5.1); CGTATGAAAATCGAACA at -78 (score 4.6)
  zraS (DvMF_2148): Sensor protein of zinc sigma-54-dependent two-component system
  zraR (DvMF_2149): two component, sigma54 specific, transcriptional regulator, Fis family
Operon zraP
  Sites: TGTTCGATTTTCATACG at -274 (score 4.6); CGTATAGTTTTTATACA at -242 (score 5.1)
  zraP (DvMF_2147): Zinc resistance-associated protein
